Reaction: L-alanine + 5-oxooctanal = 8-aminooctan-4-one + pyruvate
Mass and charge balanced.
Compounds:
- L-alanine (MNXM1105732; chebi:57972), C3H7NO2, charge 0, SMILES C[C@H]([NH3+])C(=O)[O-]
- 5-oxooctanal (MNXM38178; metacycM:CPD-9422), C8H14O2, charge 0, SMILES CCCC(=O)CCCC=O
- 8-aminooctan-4-one (MNXM14842; metacycM:CPD-9423), C8H18NO, charge 1, SMILES CCCC(=O)CCCC[NH3+]
- pyruvate (MNXM23; chebi:15361), C3H3O3, charge -1, SMILES CC(=O)C(=O)[O-]

The same reaction in each source database:
- MetaCyc: L-alanine + 5-oxooctanal <=> 8-aminooctan-4-one + pyruvate
- ModelSEED: L-Alanine + 5-ketooctanal = Pyruvate + 5-aminooctanal

Names: L-alanine:5-ketooctanal aminotransferase
EC numbers: 2.6.1
Source identifiers: MetaCyc RXN-13523, ModelSEED rxn44473
MetaNetX MNXR118145
